Disease: 3-Phosphoglycerate dehydrogenase (3-PGDH) deficiency
KEGG disease H01079
Also called: PHGDH Deficiency
Category: Inherited metabolic disorder

3-Phosphoglycerate dehydrogenase (3-PGDH) deficiency is a rare autosomal recessive disorder caused by a defect in the synthesis of the amino acid L-serine characterized clinically by congenital microcephaly, psychomotor retardation, and infantile onset of intractable seizures. The biochemical abnormalities associated with this disorder are low concentrations of L-serine, D-serine, and glycine in cerebrospinal fluid (CSF) and plasma. Mutations have been identified in PHGDH, the gene encoding 3-PGDH.

Genes:
PHGDH (phosphoglycerate dehydrogenase)

Pathways:
Biosynthesis of amino acids (hsa01230)
Glycine, serine and threonine metabolism (hsa00260)

Networks:
Glycine, serine and arginine metabolism (nt06033)

Classification:
Human diseases in ICD-11 classification > 05 Endocrine, nutritional or metabolic diseases > Metabolic disorders > Inborn errors of metabolism > 5C50  Inborn errors of amino acid or other organic acid metabolism
Pathway-based classification of diseases > Amino acid metabolism > nt06033  Glycine, serine and arginine metabolism

Cross-references:
ICD-11: 5C50.6
MeSH: C566618
OMIM: 601815

References:
Tabatabaie L et al. Expanding the clinical spectrum of 3-phosphoglycerate dehydrogenase deficiency. J Inherit Metab Dis 34:181-4 (2011) doi:10.1007/s10545-010-9249-5
Tabatabaie L et al. Novel mutations in 3-phosphoglycerate dehydrogenase (PHGDH) are distributed throughout the protein and result in altered enzyme kinetics. Hum Mutat 30:749-56 (2009) doi:10.1002/humu.20934
Tabatabaie L et al. L-serine synthesis in the central nervous system: a review on serine deficiency disorders. Mol Genet Metab 99:256-62 (2010) doi:10.1016/j.ymgme.2009.10.012
